Biosynthesis of microcin L in Escherichia coli

Organism: Escherichia coli (NCBI taxon 562)
Biosynthetic class: ribosomal, RiPP (RiPP type Microcin)
Locus: AY237108.2
Annotation: completeness unknown, quality questionable.

Compounds
- microcin L: bioactivity: surfactant

Genes, in cluster order
- ACF22181.1 (260 aa, + strand): putative resolvase. predicted role: other
- cmi (ACF22182.1; 126 aa, + strand): colicin M resistance protein
- cvi (AAP03988.1; 78 aa, + strand): microcin V immunity protein
- mclI (ACF22183.1; 51 aa, + strand): microcin L immunity protein
- mclC (AAP03989.1; 105 aa, + strand): microcin L precursor
- mclB (AAP03990.1; 698 aa, - strand): putative microcin L transport protein. predicted role: transport; domains Peptidase_C39
- mclA (AAP03991.2; 413 aa, - strand): putative microcin L transport protein. predicted role: transport
- pemI (ACF22184.1; 85 aa, + strand): stable inheritance protein PemI
- pemK (ACF22185.1; 133 aa, + strand): stable inheritance protein PemK
- stbB (ACF22186.1; 131 aa, - strand): putative plasmid stable inheritance protein
- ACF22187.1 (334 aa, - strand): putative plasmid segregation protein ParM

References: PMID 12897830, PMID 147422